L-galactonate degradation

Organisms with evidence: Escherichia coli str. K-12 substr. MG1655, Phocaeicola vulgatus ATCC 8482
Source: MetaCyc

Steps:
1. aldehydo-L-galactonate + NAD+ <=> D-tagaturonate + NADH + H+ (EC 1.1.1.414; RXN0-5229)
   enzyme: L-galactonate oxidoreductase [Escherichia coli], encoded by lgoD (b4358); cofactors: Zn2+; located in cytosol
   enzyme: L-galactonate 5-dehydrogenase [Phocaeicola vulgatus ATCC 8482], encoded by lgaC (BVU_0222)

Genes (2): lgoD, lgaC

Identifier: PWY0-1306
Pathway class: Uronic Acid Degradation
Linked pathways: 2-dehydro-3-deoxy-D-gluconate 6-phosphate -> Entner-Doudoroff shunt; D-tagaturonate -> D-galacturonate degradation I
Expected taxonomic range: Bacteria
